REPIN1 (Homo sapiens): relations recorded in Comparative Toxicogenomics Database
This database curates links between chemicals and genes. Its gene-to-gene pairs are inferred by rule, often only because both genes are linked to the same chemical, so the cited papers may not show a direct effect.

REPIN1 has its expression controlled by TGFB1 [PMID 30165855].
REPIN1 has its state changed by OGA.
REPIN1 is affected by 17beta-estradiol [PMID 30165855]; 2-methylcholine [PMID 21179406]; Arsenic Trioxide [PMID 15894607, 20458559]; FR900359 [PMID 37730182]; N(alpha)-methyl-L-tryptophan [PMID 31054353]; N,N,N',N'-tetrakis(2-pyridylmethyl)ethylenediamine [PMID 12756304]; Resveratrol [PMID 23557933]; acrolein [PMID 32699268]; aflatoxin B1 [PMID 27153756, 28458013]; all-trans-retinoic acid [PMID 15894607]; alpha-pinene [PMID 32699268]; amiodarone [PMID 19774075]; benzo[a]pyrene [PMID 32234424]; butanal [PMID 26079696]; chromium atom [PMID 17547211]; cisplatin [PMID 27594783]; copper(II) sulfate [PMID 19549813]; doxorubicin [PMID 29803840]; enzyme inhibitor [PMID 23301498]; hexadecanoic acid [PMID 28073184]; methylarsonous acid [PMID 24625837]; ozone [PMID 32699268]; phenol [PMID 17547211]; potassium dichromate [PMID 17547211]; sodium dodecyl sulfate [PMID 31734321].
REPIN1 is affected by valproic acid [PMID 17963808, 25979313, 29154799]; volatile organic compound [PMID 32699268]; zinc sulfate [PMID 12756304].